Type: protein
Organism: Homo sapiens

Targets:
[this protein] up-regulates the activity of NEDD4 by relocalization. PMID 26363003
[this protein] down-regulates the activity of NEDD4 by relocalization. PMID 26363003

Regulator: NDFIP2
Identifier: Q9NV92
Protein name: NEDD4 family-interacting protein 2